Nuclear 'de novo' pyrimidine nucleobase biosynthetic process involving SHMT1, TYMS and DHFR (human)
Organism: Homo sapiens
Type: Gene Ontology causal activity model
Gene products: DHFR, SHMT1, TYMS, UBE2I

Steps, upstream to downstream:
1. SUMO conjugating enzyme activity, enabled by UBE2I [PMID 17446168]
   input: SHMT1 [PMID 17446168]; DHFR [PMID 18067453]; TYMS [PMID 18067453]
   occurs in: perinuclear region of cytoplasm [PMID 17446168]
   part of: protein sumoylation (part of import into nucleus) [PMID 17446168]
   directly positively regulates (+) step 2 (SHMT1 glycine hydroxymethyltransferase activity) [PMID 17446168]; step 3 (TYMS thymidylate synthase activity) [PMID 22235121]; step 4 (DHFR dihydrofolate reductase activity) [PMID 22235121]
2. glycine hydroxymethyltransferase activity, enabled by SHMT1 [PMID 30035852]
   occurs in: replication fork [PMID 22235121]
   output: (6R)-5,10-methylenetetrahydrofolate(2-)
   part of: 'de novo' pyrimidine nucleobase biosynthetic process (part of DNA replication) [PMID 22235121]
3. thymidylate synthase activity, enabled by TYMS [PMID 11278511]
   (6R)-5,10-methylenetetrahydrofolate(2-) => dihydrofolate(2-)
   occurs in: replication fork [PMID 22235121]
   part of: 'de novo' pyrimidine nucleobase biosynthetic process (part of DNA replication) [PMID 22235121]
4. dihydrofolate reductase activity, enabled by DHFR [PMID 21876184]
   input: dihydrofolate(2-)
   occurs in: replication fork [PMID 22235121]
   part of: 'de novo' pyrimidine nucleobase biosynthetic process (part of DNA replication) [PMID 22235121]